nvd, neverland (Drosophila melanogaster)

Lipid-related gene in the LIPID MAPS Proteome Database (LMP009051). Gene ID 5740633. UniProt Q1JUZ1.

Synonyms: CG40050; Dmel\CG40050; nvd-Dm
Map Location: chromosome:3L
Similarity: Contains 1 Rieske domain.
GO function: 2 iron, 2 sulfur cluster binding (IEA); metal ion binding (IEA); oxidoreductase activity (IEA)
GO process: ecdysteroid biosynthetic process (IMP); instar larval development (IMP); metamorphosis (IMP); multicellular organism growth (IMP)